Automatic matches of the figure's words to Homo sapiens gene names (unchecked): FCN1, TH, C5, C4B, CS, C6
Automatic matches of the figure's words to Mus musculus gene names (unchecked): ag, cab, H20, Th, fa, C4b, Cs, C6

Caption: Overview of the complement system. The complement system is a collection of plasma and membrane-bound proteins which form part of the innate immune response against invading pathogens as well as performing other immunological roles. The system can be divided into three pathways (classical, lectin, alternative). The classical pathway is typically antibody-dependent and relies on the binding of C1q protein. The lectin pathway is antibody-independent and utilises lectins such as mannose-binding lectin (MBL) and ficolin-1 (FCN-1) to bind glycosylated regions on the surface antigens of pathogens. The alternative pathway is activated from spontaneous hydrolysis of the C3 protein and an absence of regulatory proteins on the microbial surface. In the context of viral infection, complement activation aims to limit infection through the promotion of inflammation and chemotaxis, the opsonisation of virions, the aggregation of virions, the direct lysis of virion and infected cell membranes, and by aiding the development of the adaptive immune response. (Ab), antibody; (Ag), antigen; (DC), dendritic cells; (FB), factor B; (FD), factor D; (FCN-1), ficolin-1; (Inf.), infected; (MBL), mannose-binding lectin; (P), properdin.
Paper: Complement-Mediated Neutralisation Identified in Ebola Virus Disease Survivor Plasma: Implications for Protection and Pathogenesis. Jack Mellors, et al. Front Immunol. 2022;13:857481. PMC9039621, F1
Pathway figure: Complement-Mediated Neutralisation Identified in Ebola Virus Disease Survivor Plasma: Implications for Protection and Pathogenesis
